(3S)-hydroxyhexanoyl-CoA = (2E)-hexenoyl-CoA + H2O
Rhea reaction RHEA:30547

Left side:
- (3S)-hydroxyhexanoyl-CoA [(S)-3-hydroxyhexanoyl-CoA(4−)]: CHEBI:62075; formula C27H42N7O18P3S, charge -4; SMILES CCC[C@H](O)CC(=O)SCCNC(=O)CCNC(=O)[C@H](O)C(C)(C)COP(=O)([O-])OP(=O)([O-])OC[C@H]1O[C@@H](n2cnc3c(N)ncnc32)[C@H](O)[C@@H]1OP(=O)([O-])[O-]
Right side:
- (2E)-hexenoyl-CoA [trans-hex-2-enoyl-CoA(4−)]: CHEBI:62077; formula C27H40N7O17P3S, charge -4; SMILES CCC/C=C/C(=O)SCCNC(=O)CCNC(=O)[C@H](O)C(C)(C)COP(=O)([O-])OP(=O)([O-])OC[C@H]1O[C@@H](n2cnc3c(N)ncnc32)[C@H](O)[C@@H]1OP(=O)([O-])[O-]
- H2O [water]: CHEBI:15377; formula H2O, charge 0; SMILES O
Reaction SMILES (left to right): CCC[C@H](O)CC(=O)SCCNC(=O)CCNC(=O)[C@H](O)C(C)(C)COP(=O)([O-])OP(=O)([O-])OC[C@H]1O[C@@H](N2C=NC3=C2N=CN=C3N)[C@H](O)[C@@H]1OP(=O)([O-])[O-]>>CCC/C=C/C(=O)SCCNC(=O)CCNC(=O)[C@H](O)C(C)(C)COP(=O)([O-])OP(=O)([O-])OC[C@H]1O[C@@H](N2C=NC3=C2N=CN=C3N)[C@H](O)[C@@H]1OP(=O)([O-])[O-].[H]O[H]
Status: approved, chemically balanced.
Gene Ontology function: GO:0018812 3-hydroxyacyl-CoA dehydratase activity
Cross-references: Reactome R-HSA-77325.4; KEGG R04749
Specific form of: a medium-chain (3S)-3-hydroxyacyl-CoA = a medium-chain (2E)-enoyl-CoA + H2O (RHEA:71647)

Enzymes curated in Swiss-Prot (17 proteins, 9 organisms):
- Arabidopsis thaliana (Mouse-ear cress): MFP2, Peroxisomal fatty acid beta-oxidation multifunctional protein MFP2 (Q9ZPI5; physiological direction right-to-left; experimental; PMID:20463021); AIM1, Peroxisomal fatty acid beta-oxidation multifunctional protein AIM1 (Q9ZPI6; physiological direction right-to-left; experimental; PMID:20463021)
- Rattus norvegicus (Rat): Ehhadh, Peroxisomal bifunctional enzyme (P07896; physiological direction right-to-left; experimental; PMID:12106015); Echs1, Enoyl-CoA hydratase, mitochondrial (P14604; physiological direction right-to-left; experimental; PMID:10074351); Hadha, Trifunctional enzyme subunit alpha, mitochondrial (Q64428; physiological direction right-to-left; by similarity)
- Bos taurus (Bovine): ECHS1, Enoyl-CoA hydratase, mitochondrial (Q58DM8; physiological direction right-to-left; by similarity)
- Cavia porcellus (Guinea pig): EHHADH, Peroxisomal bifunctional enzyme (P55100; physiological direction right-to-left; by similarity)
- Danio rerio (Zebrafish) (Brachydanio rerio): ehhadh, Peroxisomal bifunctional enzyme (Q6NYL3; physiological direction right-to-left; by similarity)
- Homo sapiens (Human): ECHS1, Enoyl-CoA hydratase, mitochondrial (P30084; physiological direction right-to-left; by similarity); HADHA, Trifunctional enzyme subunit alpha, mitochondrial (P40939; physiological direction right-to-left; curator inference; PMID:1550553, PMID:8163672); EHHADH, Peroxisomal bifunctional enzyme (Q08426; physiological direction right-to-left; by similarity)
- Mus musculus (Mouse): Echs1, Enoyl-CoA hydratase, mitochondrial (Q8BH95; physiological direction right-to-left; by similarity); Hadha, Trifunctional enzyme subunit alpha, mitochondrial (Q8BMS1; physiological direction right-to-left; by similarity); Ehhadh, Peroxisomal bifunctional enzyme (Q9DBM2; physiological direction right-to-left; by similarity)
- Pongo abelii (Sumatran orangutan) (Pongo pygmaeus abelii): EHHADH, Peroxisomal bifunctional enzyme (Q5R5M8; physiological direction right-to-left; by similarity); ECHS1, Enoyl-CoA hydratase, mitochondrial (Q5R646; physiological direction right-to-left; by similarity)
- Sus scrofa (Pig): HADHA, Trifunctional enzyme subunit alpha, mitochondrial (Q29554; physiological direction right-to-left; by similarity)

Literature: PMID:12106015, PMID:20463021
